MNXR133358: reaction in the MetaNetX namespace

Reaction: tyramine (MNXM603) + H2O2 (MNXM732620) = Acceptor (MNXM8975) + 2 H2O (WATER)
Not balanced or not checked.
Compounds:
- tyramine (MNXM603; chebi:327995), C8H12NO, charge 1, SMILES [NH3+]CCC1=CC=C(O)C=C1
- H2O2 (MNXM732620; chebi:16240), H2O2, charge 0, SMILES [H]OO[H]
- Acceptor (MNXM8975; keggC:C00028)
- H2O (WATER; mnx:WATER), H2O, charge 0, SMILES [H]O[H]

The same reaction in each source database:
- SABIO-RK 7301: H2O2 + Tyramine = 2 H2O + Oxidized donor
